TMEM86B (Homo sapiens): relations recorded in Comparative Toxicogenomics Database

TMEM86B is affected by 17beta-estradiol [PMID 20106945]; 2,3,7,8-tetrachlorodibenzodioxine [PMID 21632981, 33387578]; Arsenic [PMID 25304211]; N(alpha)-methyl-L-tryptophan [PMID 31054353]; Rosiglitazone [PMID 25572481]; acrylamide [PMID 32763439]; aflatoxin B1 [PMID 20106945, 22100608]; aristolochic acid A [PMID 33212167]; atrazine [PMID 22378314]; benzo[a]pyrene [PMID 20106945, 26238291, 32234424]; copper(II) sulfate [PMID 19549813]; cyclosporin A [PMID 20106945, 21632981]; ozone [PMID 35430440]; perfluorononanoic acid [PMID 32588087]; quercetin [PMID 21632981]; temozolomide [PMID 31758290].